Candidate Homo sapiens genes, from OCR of the figure and alias matching: SMO, GPR161, SUFU, BOC, SCUBE2
Candidate Mus musculus genes, from OCR of the figure and alias matching: Smo, Gpr161, Sufu, Boc, Scube2

Caption: Hedgehog signaling pathway and its possible inhibitions. (A) HH ligands bind PTC1. GLI is dislocated from SUFU due to the translocation of SMO to the primary cilium. Promoters of target genes are triggered by the entrance of an active form of GLI into the nucleus. The signaling can be inhibited by targeting the ligands SHH, IHH or DHH, SMO or GLI. (B) PTC1 acts as a negative modulator of SMO. GLI is truncated in the base of the primary cilium by a protein kinases group giving a repressor form of GLI which inhibit the transcription of target genes.
Paper: Understanding the Hedgehog Signaling Pathway in Acute Myeloid Leukemia Stem Cells: A Necessary Step toward a Cure. Daniel Lainez-González, et al. Biology (Basel). 2021 Apr;10(4):255. PMC8063837, F1
Pathway figure: Hedgehog signaling pathway and its possible inhibitions
